Pathway figure: Activation of the cytokine-cytokine receptor interaction pathway in incubations with BL21 or W3110
Paper: Bacterial Secretions of Nonpathogenic Escherichia coli Elicit Inflammatory Pathways: a Closer Investigation of Interkingdom Signaling. Amin Zargar, et al. mBio. 2015 Mar-Apr;6(2):e00025-15. PMC4453519, FIG 3
Possible Homo sapiens genes, matched automatically to the figure's text: ACVR1B, PDGFB, FLT3, CXCR2, BMP4, CCR6, TNFSF9, TNF, CSF2, IL10, VCAM1, TNFAIP3, TNFSF10

Caption: (A) Activation of the cytokine-cytokine receptor interaction pathway in incubations with BL21 or W3110. The schematic shows cytokines (ovals) and cytokine receptors (polygons) upregulated only by incubation with BL21 (blue) or only by incubation with W3110 (red). Incubations with either E. coli strain (purple) or with no change in regulation by either E. coli strain (gray) is also shown. (B) Schematic of genes involved in the canonical NF-κB pathway, adapted from the KEGG. Gene expression levels upregulated (green) and unaffected (gray) by incubations with both BL21 and W3110 compared to expression levels in medium alone are shown.
